Pathway figure: Hypoxia-inducible factor-1 alpha in multidrug-resistant breast cancer
Paper: The role of hypoxia-inducible factor-1 alpha in multidrug-resistant breast cancer. Liyun Yong, et al. Front Oncol. 2022;12:964934. PMC9393754, F4
Text mining of the figure suggests these Homo sapiens genes: BID, CTNNB1, ATG5
Text mining of the figure suggests these Mus musculus genes: Bid, Ctnnb1, Atg5

Caption: Summary of mechanisms and pathways of HIF-1α mediated drug therapy failure in breast cancer. The pathways of resistance to conventional treatment of HIF-1α include: increasing expression of drug efflux protein leads to drug efllux, increasing expression of anti-apoptotic protein and decreasing expression of pro-apoptotic protein enhance anti-apoptotic effect; phosphorylated Akt/β-catenin pathway and increased cytokine levels promote survival and self-renewal of breast cancer stem cells; promoting the expression of PTP-PEST to activate AMPK, increasing the expression of BNIP3 to interfere the interaction between Beclin1 and Bcl-2 and inducing the acetylation of PAK1to phosphorylate ATG5 promote the upregulation of autophagy. MDR1, multidrug resistance protein 1; MRP1, MDR-related protein 1; BCRP, breast cancer resistance protein; IL, interleukin; ATG5, autophagy-related 5; AMPK, AMP-activated protein kinase; Beclin1, a protein for regulating the formation of autophagosome membranes; Bcl-2 and Bcl-xl, antiapoptotic proteins; Bid, a pro-apoptotic protein; PAK1, p21 activated kinase 1; PTP-PEST, the protein tyrosine phosphatase (PTP)-PEST.
